tetraethoxysilane
Homo sapiens, Comparative Toxicogenomics Database, MeSH C040733

Tetraethoxysilane analog results in decreased expression of mRNA:
- BCL2, CREB3L1 (PMID 27362941)

Tetraethoxysilane analog results in increased methylation of promoter:
- BCL2, CREB3L1 (PMID 27362941)

Tetraethoxysilane analog results in increased expression of protein:
- CASP3, CASP9 (PMID 27362941)

Tetraethoxysilane analog results in decreased expression of protein:
- BCL2 (PMID 27362941)

Interactions in context:
- tetraethoxysilane analog results in decreased expression of and results in decreased phosphorylation of AKT1 protein (PMID 27362941)
- Decitabine inhibits the reaction [tetraethoxysilane analog results in increased methylation of BCL2 promoter] (PMID 27362941)
- Decitabine inhibits the reaction [tetraethoxysilane analog results in increased methylation of CREB3L1 promoter] (PMID 27362941)

Effects on cell and tissue processes:
- tetraethoxysilane analog results in increased apoptotic process, in Lung, Cell Line (PMID 27362941)
